thiosulfate disproportionation III (rhodanese)

Organism: Homo sapiens
Source: HumanCyc (Pathway Commons 12) PWY-5350

Steps:

Step 1. hydrogen cyanide + thiosulfate → sulfite + thiocyanate + 2 H+
hydrogen cyanide + thiosulfate => sulfite + thiocyanate + 2 H+
Compartment: cytosol
Catalyst: Thiosulfate sulfurtransferase (TST) [mitochondrial matrix] (EC 2.8.1.1)

Members (1): TST